# Poxviridae dual specificity protein phosphatase H1
KEGG ortholog K25994
Symbol: H1L
EC: 3.1.3.48, 3.1.3.-

[Functional classification]
* KEGG Orthology (KO) > Brite Hierarchies > Viral protein families > Viral proteins
* Enzymes > 3. Hydrolases > 3.1  Acting on ester bonds > 3.1.3  Phosphoric-monoester hydrolases > 3.1.3.48  protein-tyrosine-phosphatase
* Viral proteins > dsDNA viruses > Poxviridae

[References]
* Guan KL et al. A Tyr/Ser protein phosphatase encoded by vaccinia virus. Nature 350:359-62 (1991) PMID:1848923
